Organism: Ovis aries
Source: miRTarBase
Content: experimentally tested microRNA to target interactions; genes are those of the organism named

Repressed targets with strong evidence (3):
- HADHA (hydroxyacyl-CoA dehydrogenase trifunctional multienzyme complex subunit alpha): Luciferase reporter assay (site UUUCCCAAACUAUAUAUCCUCA); PMID 38002977
- MYH1 (myosin heavy chain 1): Luciferase reporter assay (site CCCCCACUGCUGUUUAUCCUCU); PMID 38002977
- OXCT1 (3-oxoacid CoA-transferase 1): Luciferase reporter assay (site CUUCUCCUCCGAGGUAUCCUCA); PMID 38002977

microRNA: oar-miR-1185-5p
